Pathway figure: Schematic diagram of the CCL2/CCR2 axis activating Hh signaling
Paper: CCL2/CCR2 axis induces hepatocellular carcinoma invasion and epithelial-mesenchymal transition in vitro through activation of the Hedgehog pathway. Huijie Zhuang, et al. Oncol Rep. 2018 Jan;39(1):21-30. PMC5783597, F7
Automatic matches of the figure's words to Homo sapiens gene names (unchecked): SHH, CCL2, CCR2, PTCH1, SMO, GLI1

Caption: Schematic diagram of the CCL2/CCR2 axis activating Hh signaling. CCL2 triggers SMO and Gli-1 expression. Accumulated Gli-1 translocates to the nucleus, results in the activation of the EMT-related genes, leading to EMT and invasion of HCC cells. CCL2, chemokine (C-C motif) ligand 2; CCR2, C-C chemokine receptor type 2; Hh, Hedgehog; SMO, smoothened; EMT, epithelial-mesenchymal transition; HCC, hepatocellular carcinoma.
